1700021K19Rik: innate immunity interactions
Curated in InnateDB. Organism: Mus musculus.

- 1700021K19Rik interacts with Becn1 (physical association). tandem affinity purification, liver, PMID 19270693
- BECN1 interacts with 1700021K19Rik (physical association). anti tag coimmunoprecipitation, epithelial cell, embryonic kidney cell line, PMID 19270696
- Complex of 3 interactors (physical association). anti bait coimmunoprecipitation, macrophage, ascites, PMID 22423966
- Complex of 3 interactors (physical association). anti tag coimmunoprecipitation, epithelial cell, embryonic kidney cell line, PMID 19270696
- Complex of 3 interactors (physical association). anti tag coimmunoprecipitation, macrophage, ascites, PMID 22423967